ALOX15B (Homo sapiens): relations recorded in HumanCyc
These relations were computed from reaction records, so a cited paper may support only one of the underlying steps.

ALOX15B catalyses a step that follows the step catalysed by FAAH [PMID 1662607, 8334154, 9122178, 9822713, 11839751, 17015445 and 3 more]; FAAH2 [PMID 17015445].